# Falimarev (USAN)
KEGG drug D08918
Also called: CEA, MUC-1, fowlpox virus

Efficacy:
* Antineoplastic

Comment:
* Virotherapy product
* a cancer vaccine (recombinant fowlpox-CEA-MUC-1-TRICOM vaccine)
* Treatment of pancreatic cancer, CEA-bearing tumors

Cross-references:
* CAS: 685563-14-8
* PubChem: 96025601
* » Japanese version   » Back
